Reaction: 24-methylenecholesterol (MNXM734746) = 24-methylcholesta-5,24-dien-3beta-ol (MNXM8079)
Mass and charge balanced.
Compounds:
- 24-methylenecholesterol (MNXM734746; chebi:19812), C28H46O, charge 0, SMILES C=C(CC[C@@H](C)[C@H]1CC[C@H]2[C@@H]3CC=C4C[C@@H](O)CC[C@]4(C)[C@H]3CC[C@]12C)C(C)C
- 24-methylcholesta-5,24-dien-3beta-ol (MNXM8079; chebi:172991), C28H46O, charge 0, SMILES CC(C)=C(C)CC[C@@H](C)[C@H]1CC[C@H]2[C@@H]3CC=C4C[C@@H](O)CC[C@]4(C)[C@H]3CC[C@]12C

The same reaction in each source database:
- MetaCyc: chalinasterol = 24-methyldesmosterol
- ModelSEED: 24-Methylenecholesterol = 24-methyldesmosterol

Names: RXN-4222.c; RXN-4222.r

Source identifiers: MetaCyc RXN-4222, ModelSEED rxn23906, ModelSEED rxn23907
MetaNetX MNXR121701
